Relations of Homo sapiens CASC18 in Comparative Toxicogenomics Database, through Pathway Commons

CASC18 is affected by sodium arsenite [PMID 29301061].